Organism: Pseudomonas aeruginosa PAO1
Location: Cytoplasmic
General function: oxidation-reduction process, metabolic process
Specific function: flavin adenine dinucleotide binding, acyl-CoA dehydrogenase activity, oxidoreductase activity, acting on the CH-CH group of donors

Reactions
a 2,3,4-saturated fatty acyl CoA + an oxidized electron-transfer flavoprotein + H + => a trans-2-enoyl-CoA + a reduced electron-transfer flavoprotein
a 2,3,4-saturated fatty acyl CoA + an oxidized electron-transfer flavoprotein + H+ => a trans-2-enoyl-CoA + a reduced electron-transfer flavoprotein

Gene Ontology
Function: flavin adenine dinucleotide binding; acyl-CoA dehydrogenase activity; oxidoreductase activity, acting on the CH-CH group of donors
Process: oxidation-reduction process; metabolic process

Protein: probable acyl-CoA dehydrogenase (PA0746)